Text mining of the figure suggests these Homo sapiens genes: RXFP1, RXFP2, RXFP3, RXFP4, EGFR, SRC

Caption: Signalling pathways activated by the RXFPs. (a) RXFP1 is activated primarily by relaxin and appears to signal mainly via cAMP. Initially RXFP1 increases cAMP accumulation via Gαs and negatively modulates this via GαoB. These two pathways combined to affect CRE transcription. With time (dotted lines) RXFP1 recruits Gαi3 which activates the Gβγ-PI3K-PKCζ pathway to further increase cAMP. RXFP1 also appears to activate GRE transcription (and possibly GR) by a currently unknown mechanism. (b) RXFP2 is activated by INSL3 (in addition to some relaxins, although this is species-specific) and both activates and negatively modulates cAMP accumulation by Gαs and GαoB respectively, which leads to effects upon CRE transcription. (c) RXFP3 is activated by relaxin-3 and inhibits forskolin-stimulated cAMP accumulation. This receptor also activated ERK1/2 by a mechanism which requires receptor internalization or movement into lipid-rich signalling platforms, activation of PTX sensitive G proteins, PKC as well as Raf and MEK1/2. PI3K activation and EGF receptor transactivation (if expressed in the cell) are required for full ERK1/2 phosphorylation to occur, however about 50% of ERK1/2 will still be phosphorylated if these entities are blocked with specific inhibitors, (d) RXFP4 is activated by INSL5 and is also coupled to the inhibition of forskolin-stimulated cAMP accumulation.
Paper: Relaxin Family Peptide Receptors – former orphans reunite with their parent ligands to activate multiple signalling pathways. M L Halls, et al. Br J Pharmacol. 2007 Mar;150(6):677-691. PMC2013861, Figure 4
Pathway figure: Signalling pathways activated by the RXFPs
